# LARP4B
Type: protein
Organism: Homo sapiens
Identifier: Q92615
Protein name: La-related protein 4B

Targets:
LARP4B up-regulates Protein_synthesis (phenotype) (indirect). PMID 20573744
LARP4B up-regulates Stress_granules (phenotype) (indirect). PMID 20573744
LARP4B up-regulates the activity of PABPC1 by binding. PMID 20573744